Type: protein
Organism: Homo sapiens

Targets:
[this protein] up-regulates the activity of KCNQ3 by binding. PMID 9836639
[this protein] up-regulates the quantity of potassium(1+) (small molecule) by relocalization. PMID 19298256

Regulator: KCNQ2
Identifier: O43526
Protein name: Potassium voltage-gated channel subfamily KQT member 2